1,4-dihydroxy-2-naphthoate biosynthesis in Mycobacterium sp. (strain JLS)

Class: Quinol/quinone metabolism

Sub-pathway: 1,4-dihydroxy-2-naphthoate from chorismate
Step 2 of 7: 2-succinyl-5-enolpyruvyl-6-hydroxy-3-cyclohexene-1-carboxylate synthase, gene menD (Mjls_0745), UniProt A3PUH9, EC 2.2.1.9
  isochorismate + 2-oxoglutarate + H(+) = 5-enolpyruvoyl-6-hydroxy-2-succinyl-cyclohex-3-ene-1-carboxylate + CO2 [RHEA:25593]
  Cofactors: Mg(2+), Mn(2+), thiamine diphosphate
  Function: Catalyzes the thiamine diphosphate-dependent decarboxylation of 2-oxoglutarate and the subsequent addition of the resulting succinic semialdehyde-thiamine pyrophosphate anion to isochorismate to yield 2-succinyl-5-enolpyruvyl-6-hydroxy-3-cyclohexene-1-carboxylate (SEPHCHC).
  Evidence for the pathway: by sequence model
